Organism: Yersinia enterocolitica serotype O:8 / biotype 1B (strain NCTC 13174 / 8081)

Sub-pathway: L-isoleucine from 2-oxobutanoate
Step 2 of 4: Ketol-acid reductoisomerase (NADP(+)), gene ilvC (YE0155), UniProt A1JI57, EC 1.1.1.86
  (2R)-2,3-dihydroxy-3-methylbutanoate + NADP(+) = (2S)-2-acetolactate + NADPH + H(+) [RHEA:22068]
  (2R,3R)-2,3-dihydroxy-3-methylpentanoate + NADP(+) = (S)-2-ethyl-2-hydroxy-3-oxobutanoate + NADPH + H(+) [RHEA:13493]
  Cofactors: Mg(2+)
  Evidence for the pathway: by sequence model
Step 3 of 4: Dihydroxy-acid dehydratase, gene ilvD (YE0151), UniProt A1JI53, EC 4.2.1.9
  (2R)-2,3-dihydroxy-3-methylbutanoate => 3-methyl-2-oxobutanoate + H2O [RHEA:24809]
  (2R,3R)-2,3-dihydroxy-3-methylpentanoate => (S)-3-methyl-2-oxopentanoate + H2O [RHEA:27694]
  Cofactors: [2Fe-2S] cluster, Mg(2+)
  Evidence for the pathway: by sequence model

Pathway: L-isoleucine biosynthesis (amino-acid biosynthesis) in Yersinia enterocolitica serotype O:8 / biotype 1B (strain NCTC 13174 / 8081).
